Tyr-S-NovH (cpd36077) in ModelSEED biochemistry

formula C23H36N4O10PR2S, charge 1; SMILES *[NH2+][C@@H](COP(=O)([O-])OCC(C)(C)[C@@H](O)C(=O)NCCC(=O)NCCSC(=O)[C@@H]([NH3+])Cc1ccc(O)cc1)C(*)=O

Synonyms: L-tyrosine-S-[NovH protein]

MetaCyc Tyr-S-NovH

Formed in:
- ATP + L-Tyrosine + ACP <=> PPi + AMP + Tyr-S-NovH (rxn43656)
Consumed in:
- NADPH + O2 + H+ + Tyr-S-NovH <=> H2O + NADP (rxn42679)